Organism: Methanococcus maripaludis (strain C7 / ATCC BAA-1331)

Sub-pathway: L-threonine from L-aspartate
Step 4 of 5: Homoserine kinase, gene thrB (MmarC7_1298), UniProt A6VIT5, EC 2.7.1.39
  L-homoserine + ATP = O-phospho-L-homoserine + ADP + H(+) [RHEA:13985]
  Location: Cytoplasm
  Function: Catalyzes the ATP-dependent phosphorylation of L-homoserine to L-homoserine phosphate.
  Evidence for the pathway: by sequence model

Pathway: L-threonine biosynthesis (amino-acid biosynthesis) in Methanococcus maripaludis (strain C7 / ATCC BAA-1331).
